Pathway figure: ADAMTS6 suppresses tumor progression via the ERK signaling pathway and serves as a prognostic marker in human breast cancer
Paper: ADAMTS6 suppresses tumor progression via the ERK signaling pathway and serves as a prognostic marker in human breast cancer. Yuxin Xie, et al. Oncotarget. 2016 Sep 20;7(38):61273-61283. PMC5308650, Figure 6
Automatic matches of the figure's words to Homo sapiens gene names (unchecked): MAPK1, MAPK3, ADAMTS6, EGFR

Caption: . Schematic diagram illustrating the proposed ADAMTS6-mediated inhibition of the ERK1/2 signaling pathway and its role in BC cell migration, invasion, and tumorigenesis.
